Relations of Homo sapiens TRIM26 in Comparative Toxicogenomics Database, through Pathway Commons
This database curates links between chemicals and genes. Its gene-to-gene pairs are inferred by rule, often only because both genes are linked to the same chemical, so the cited papers may not show a direct effect.

TRIM26 changes the state of AKT1; GSK3B.
TRIM26 controls expression of CTNNB1; MYC.
TRIM26 has its expression controlled by INS [PMID 28628672].
TRIM26 is affected by (S)-colchicine [PMID 24211769]; 2,3,7,8-tetrachlorodibenzodioxine [PMID 21570461, 22574217]; 2-methylcholine [PMID 21179406]; 3-isobutyl-1-methyl-7H-xanthine [PMID 28628672]; 4,4'-sulfonyldiphenol [PMID 31601247]; Arsenic [PMID 25304211]; Arsenic Trioxide [PMID 20458559]; Licochalcone B [PMID 33647349]; Zinc deficiency [PMID 18593933]; acrylamide [PMID 32763439]; adenine [PMID 24211769]; aflatoxin B1 [PMID 22100608, 27153756]; aristolochic acid A [PMID 33212167]; benzo[a]pyrene [PMID 27901495, 30157460]; bisphenol A [PMID 31601247, 33221593, 36232920]; bisphenol F [PMID 28628672]; cisplatin [PMID 24211769, 27392435, 27594783]; cyclosporin A [PMID 20106945]; dexamethasone [PMID 28628672]; diethylstilbestrol [PMID 36621641]; ethyl methanesulfonate [PMID 23649840, 24211769]; formaldehyde [PMID 23649840]; indometacin [PMID 28628672]; lead(0) [PMID 19921347]; menadione [PMID 20044591].
TRIM26 is affected by methyl methanesulfonate [PMID 23649840, 24211769]; mitomycin C [PMID 24211769]; nickel sulfate [PMID 22714537]; paracetamol [PMID 22230336, 33387578]; ribonucleotide; sunitinib [PMID 31533062]; temozolomide [PMID 31758290]; urethane [PMID 28818685]; valproic acid [PMID 23179753].